A mathematical model

Component Vm
  values: Vm = -57.9639 millivolt
  d(Vm)/dtime = (-(i_CaL + i_CaT + i_f + i_st + i_Kr + i_Ks + i_to + i_sus + i_NaK + i_NaCa + i_b_Ca + i_b_Na)) / Cm
Component electric_potentials
  E_Na = R * T / F * ln(Nao / Nai)
  E_K = R * T / F * ln(Ko / Ki)
  E_Ks = R * T / F * ln((Ko + 0.12 * Nao) / (Ki + 0.12 * Nai))
Component i_CaL
  values: E_CaL = 45 millivolt, g_CaL = 0.464 nanoS per picoF
  i_CaL = Cm * g_CaL * (Vm - E_CaL) * dL * fL * fCa
Component i_CaL_dL_gate
  values: dL = 0.000584546
  dL_infinity = 1 / (1 + exp((-(Vm + 13.5)) / 6))
  tau_dL = 1 / (alpha_dL + beta_dL)
  alpha_dL = (-0.02839) * (Vm + 35) / (exp((-(Vm + 35)) / 2.5) - 1) - 0.0849 * Vm / (exp((-Vm) / 4.8) - 1)
  beta_dL = 0.01143 * (Vm - 5) / (exp((Vm - 5) / 2.5) - 1)
  d(dL)/dtime = (dL_infinity - dL) / tau_dL
Component i_CaL_fL_gate
  values: fL = 0.862381
  fL_infinity = 1 / (1 + exp((Vm + 35) / 7.3))
  tau_fL = 44.3 + 257.1 * exp(-((Vm + 32.5) / 13.9)^2)
  d(fL)/dtime = (fL_infinity - fL) / tau_fL
Component i_CaL_fCa_gate
  values: fCa = 0.711396, alpha_fCa = 0.021 per millisecond, Km_fCa = 0.00035 millimolar
  fCa_infinity = Km_fCa / (Km_fCa + Ca_sub)
  tau_fCa = fCa_infinity / alpha_fCa
  d(fCa)/dtime = (fCa_infinity - fCa) / tau_fCa
Component i_CaT
  values: g_CaT = 0.1832 nanoS per picoF, E_CaT = 45 millivolt
  i_CaT = Cm * g_CaT * (Vm - E_CaT) * dT * fT
Component i_CaT_dT_gate
  values: dT = 0.00504393
  dT_infinity = 1 / (1 + exp((-(Vm + 26.3)) / 6))
  tau_dT = 1 / (1.068 * exp((Vm + 26.3) / 30) + 1.068 * exp((-(Vm + 26.3)) / 30))
  d(dT)/dtime = (dT_infinity - dT) / tau_dT
Component i_CaT_fT_gate
  values: fT = 0.420758
  fT_infinity = 1 / (1 + exp((Vm + 61.7) / 5.6))
  tau_fT = 1 / (0.0153 * exp((-(Vm + 61.7)) / 83.3) + 0.015 * exp((Vm + 61.7) / 15.38))
  d(fT)/dtime = (fT_infinity - fT) / tau_fT
Component i_Kr
  values: g_Kr = 0.0811397 nanoS per picoF
  i_Kr = Cm * g_Kr * (Vm - E_K) * (0.6 * paF + 0.4 * paS) * pi_
Component i_Kr_pa_gate
  values: paS = 0.453101, paF = 0.144755
  pa_infinity = 1 / (1 + exp((-(Vm + 23.2)) / 10.6))
  tau_paS = 0.846554 / (0.0042 * exp(Vm / 17) + 0.00015 * exp((-Vm) / 21.6))
  tau_paF = 0.846554 / (0.0372 * exp(Vm / 15.9) + 0.00096 * exp((-Vm) / 22.5))
  d(paS)/dtime = (pa_infinity - paS) / tau_paS
  d(paF)/dtime = (pa_infinity - paF) / tau_paF
Component i_Kr_pi_gate
  values: pi_ = 0.84941
  pi_infinity = 1 / (1 + exp((Vm + 28.6) / 17.1))
  tau_pi = 1 / (0.1 * exp((-Vm) / 54.645) + 0.656 * exp(Vm / 106.157))
  d(pi_)/dtime = (pi_infinity - pi_) / tau_pi
Component i_Ks
  values: g_Ks = 0.0259 nanoS per picoF
  i_Ks = Cm * g_Ks * (Vm - E_Ks) * n^2
Component i_Ks_n_gate
  values: n = 0.02646
  n_infinity = alpha_n / (alpha_n + beta_n)
  tau_n = 1 / (alpha_n + beta_n)
  alpha_n = 0.014 / (1 + exp((-(Vm - 40)) / 9))
  beta_n = 0.001 * exp((-Vm) / 45)
  d(n)/dtime = (n_infinity - n) / tau_n
Component AP_sensitive_currents
  values: g_to = 0.252 nanoS per picoF, g_sus = 0.02 nanoS per picoF
  i_to = Cm * g_to * (Vm - E_K) * q * r
  i_sus = Cm * g_sus * (Vm - E_K) * r
Component AP_sensitive_currents_q_gate
  values: q = 0.694241
  q_infinity = 1 / (1 + exp((Vm + 49) / 13))
  tau_q = 6.06 + 39.102 / (0.57 * exp((-0.08) * (Vm + 44)) + 0.065 * exp(0.1 * (Vm + 45.93)))
  d(q)/dtime = (q_infinity - q) / tau_q
Component AP_sensitive_currents_r_gate
  values: r = 0.00558132
  r_infinity = 1 / (1 + exp((-(Vm - 19.3)) / 15))
  tau_r = 2.75352 + 14.4052 / (1.037 * exp(0.09 * (Vm + 30.61)) + 0.369 * exp((-0.12) * (Vm + 23.84)))
  d(r)/dtime = (r_infinity - r) / tau_r
Component i_f
  values: g_if = 0.15 nanoS per picoF, g_if_Na = 0.3833, g_if_K = 0.6167
  i_f_Na = Cm * g_if_Na * g_if * (Vm - E_Na) * y^2
  i_f_K = Cm * g_if_K * g_if * (Vm - E_K) * y^2
  i_f = i_f_Na + i_f_K
Component i_f_y_gate
  values: y = 0.113643, VIf_half = -64 millivolt
  y_infinity = 1 / (1 + exp((Vm - VIf_half) / 13.5))
  tau_y = 0.716653 / (exp((-(Vm + 386.9)) / 45.302) + exp((Vm - 73.08) / 19.231))
  d(y)/dtime = (y_infinity - y) / tau_y
Component i_st
  values: g_st = 0.003 nanoS per picoF, E_st = 37.4 millivolt
  i_st = Cm * g_st * (Vm - E_st) * qa * qi
Component i_st_qa_gate
  values: qa = 0.423802
  qa_infinity = 1 / (1 + exp((-(Vm + 57)) / 5))
  tau_qa = 1 / (alpha_qa + beta_qa)
  alpha_qa = 1 / (0.15 * exp((-Vm) / 11) + 0.2 * exp((-Vm) / 700))
  beta_qa = 1 / (16 * exp(Vm / 8) + 15 * exp(Vm / 50))
  d(qa)/dtime = (qa_infinity - qa) / tau_qa
Component i_st_qi_gate
  values: qi = 0.447294
  qi_infinity = alpha_qi / (alpha_qi + beta_qi)
  tau_qi = 6.65 / (alpha_qi + beta_qi)
  alpha_qi = 1 / (3100 * exp(Vm / 13) + 700 * exp(Vm / 70))
  beta_qi = 1 / (95 * exp((-Vm) / 10) + 50 * exp((-Vm) / 700)) + 0.000229 / (1 + exp((-Vm) / 5))
  d(qi)/dtime = (qi_infinity - qi) / tau_qi
Component i_b_Na
  values: g_b_Na = 0.00486 nanoS per picoF
  i_b_Na = Cm * g_b_Na * (Vm - E_Na)
Component i_NaK
  values: Km_Kp = 1.4 millimolar, Km_Nap = 14 millimolar, i_NaK_max = 2.88 picoA per picoF
  i_NaK = Cm * i_NaK_max / ((1 + (Km_Kp / Ko)^1.2) * (1 + (Km_Nap / Nai)^1.3) * (1 + exp((-(Vm - E_Na + 120)) / 30)))
Component i_b_Ca
  values: g_b_Ca = 0.0006 nanoS per picoF
  i_b_Ca = Cm * g_b_Ca * (Vm - E_CaL)
Component i_NaCa
  values: kNaCa = 187.5 picoA per picoF, Qci = 0.1369, Qn = 0.4315, Qco = 0, K3ni = 26.44 millimolar, Kci = 0.0207 millimolar, K1ni = 395.3 millimolar, K2ni = 2.289 millimolar, Kcni = 26.44 millimolar, K3no = 4.663 millimolar, K1no = 1628 millimolar, K2no = 561.4 millimolar, Kco = 3.663 millimolar
  i_NaCa = Cm * kNaCa * (x2 * k21 - x1 * k12) / (x1 + x2 + x3 + x4)
  x1 = k41 * k34 * (k23 + k21) + k21 * k32 * (k43 + k41)
  x2 = k32 * k43 * (k14 + k12) + k41 * k12 * (k34 + k32)
  x3 = k14 * k43 * (k23 + k21) + k12 * k23 * (k43 + k41)
  x4 = k23 * k34 * (k14 + k12) + k14 * k21 * (k34 + k32)
  k43 = Nai / (K3ni + Nai)
  RTOnF = R * T / F
  k12 = Ca_sub / Kci * exp((-Qci) * Vm / RTOnF) / di
  k14 = Nai / K1ni * Nai / K2ni * (1 + Nai / K3ni) * exp(Qn * Vm / (2 * RTOnF)) / di
  k41 = exp((-Qn) * Vm / (2 * RTOnF))
  di = 1 + Ca_sub / Kci * (1 + exp((-Qci) * Vm / RTOnF) + Nai / Kcni) + Nai / K1ni * (1 + Nai / K2ni * (1 + Nai / K3ni))
  k34 = Nao / (K3no + Nao)
  k21 = Cao / Kco * exp(Qco * Vm / RTOnF) / do
  k23 = Nao / K1no * Nao / K2no * (1 + Nao / K3no) * exp((-Qn) * Vm / (2 * RTOnF)) / do
  k32 = exp(Qn * Vm / (2 * RTOnF))
  do = 1 + Cao / Kco * (1 + exp(Qco * Vm / RTOnF)) + Nao / K1no * (1 + Nao / K2no * (1 + Nao / K3no))
Component j_SRCarel
  values: R = 0.688048, O = 1.73402e-07, I = 7.86182e-08, RI = 0.311952, ks = 250000 per millisecond, MaxSR = 15, MinSR = 1, EC50_SR = 0.45 millimolar, HSR = 2.5, koCa = 10 per millimolar2 millisecond, kiCa = 0.5 per millimolar millisecond, kim = 0.005 per millisecond, kom = 0.06 per millisecond
  j_SRCarel = ks * O * (Ca_jsr - Ca_sub)
  kCaSR = MaxSR - (MaxSR - MinSR) / (1 + (EC50_SR / Ca_jsr)^HSR)
  koSRCa = koCa / kCaSR
  kiSRCa = kiCa * kCaSR
  d(R)/dtime = kim * RI - kiSRCa * Ca_sub * R - (koSRCa * Ca_sub^2 * R - kom * O)
  d(O)/dtime = koSRCa * Ca_sub^2 * R - kom * O - (kiSRCa * Ca_sub * O - kim * I)
  d(I)/dtime = kiSRCa * Ca_sub * O - kim * I - (kom * I - koSRCa * Ca_sub^2 * RI)
  d(RI)/dtime = kom * I - koSRCa * Ca_sub^2 * RI - (kim * RI - kiSRCa * Ca_sub * R)
Component intracellular_calcium_fluxes
  values: tau_dif_Ca = 0.04 millisecond, tau_tr = 40 millisecond, P_up = 0.012 millimolar per millisecond, K_up = 0.0006 millimolar
  j_Ca_dif = (Ca_sub - Cai) / tau_dif_Ca
  j_up = P_up / (1 + K_up / Cai)
  j_tr = (Ca_nsr - Ca_jsr) / tau_tr
Component calcium_buffering
  values: TC_tot = 0.031 millimolar, TMC_tot = 0.062 millimolar, CM_tot = 0.045 millimolar, CQ_tot = 10 millimolar, fTMM = 0.501049, fCMi = 0.0594881, fCMs = 0.0543814, fTC = 0.0291316, fTMC = 0.432695, fCQ = 0.273207, kf_TC = 88.8 per millimolar millisecond, kf_TMM = 2.277 per millimolar millisecond, kf_TMC = 227.7 per millimolar millisecond, kf_CM = 227.7 per millimolar millisecond, kf_CQ = 0.534 per millimolar millisecond, kb_TC = 0.446 per millisecond, kb_TMC = 0.00751 per millisecond, kb_TMM = 0.751 per millisecond, kb_CM = 0.542 per millisecond, kb_CQ = 0.445 per millisecond
  d(fTC)/dtime = delta_fTC
  delta_fTC = kf_TC * Cai * (1 - fTC) - kb_TC * fTC
  d(fTMC)/dtime = delta_fTMC
  delta_fTMC = kf_TMC * Cai * (1 - (fTMC + fTMM)) - kb_TMC * fTMC
  d(fTMM)/dtime = delta_fTMM
  delta_fTMM = kf_TMM * Mgi * (1 - (fTMC + fTMM)) - kb_TMM * fTMM
  d(fCMi)/dtime = delta_fCMi
  delta_fCMi = kf_CM * Cai * (1 - fCMi) - kb_CM * fCMi
  d(fCMs)/dtime = delta_fCMs
  delta_fCMs = kf_CM * Ca_sub * (1 - fCMs) - kb_CM * fCMs
  d(fCQ)/dtime = delta_fCQ
  delta_fCQ = kf_CQ * Ca_jsr * (1 - fCQ) - kb_CQ * fCQ
Component calcium_dynamics
  values: Cai = 0.000150019 millimolar, Ca_nsr = 1.49348 millimolar, Ca_jsr = 0.316763 millimolar, Ca_sub = 0.000138113 millimolar
  d(Cai)/dtime = (j_Ca_dif * V_sub - j_up * V_nsr) / V_i - (CM_tot * delta_fCMi + TC_tot * delta_fTC + TMC_tot * delta_fTMC)
  d(Ca_sub)/dtime = j_SRCarel * V_jsr / V_sub - ((i_CaL + i_CaT + i_b_Ca - 2 * i_NaCa) / (2 * F * V_sub) + j_Ca_dif + CM_tot * delta_fCMs)
  d(Ca_nsr)/dtime = j_up - j_tr * V_jsr / V_nsr
  d(Ca_jsr)/dtime = j_tr - (j_SRCarel + CQ_tot * delta_fCQ)
Component model_parameters
  values: Cao = 2 millimolar, Nai = 10 millimolar, Nao = 140 millimolar, Ki = 140 millimolar, Ko = 5.4 millimolar, Mgi = 2.5 millimolar, R = 8314.4 joule per kilomole kelvin, T = 310.15 kelvin, F = 96485 coulomb per mole, Cm = 32 picoF, V_jsr_part = 0.0012, V_i_part = 0.46, V_nsr_part = 0.0116, R_cell = 4 micrometre, L_cell = 70 micrometre, L_sub = 0.02 micrometre
  V_cell = 0.001 * pi * R_cell^2 * L_cell
  V_sub = 0.001 * 2 * pi * L_sub * (R_cell - L_sub / 2) * L_cell
  V_jsr = V_jsr_part * V_cell
  V_i = V_i_part * V_cell - V_sub
  V_nsr = V_nsr_part * V_cell

This is Synergism of coupled subsarcolemmal Ca2+ clocks and sarcolemmal voltage clocks confers robust and flexible pacemaker function in a novel pacemaker cell model (CellML model, repository Chaste/cellml).

Publication: PMID 19136600

This CellML model has been tested in OpenCell and COR and the units are balanced. The model runs to recreate the published results. This particular variant of the model uses the initial conditions from the author's original code to create a steady state model.
ABSTRACT: Recent experimental studies have demonstrated that sinoatrial node cells (SANC) generate spontaneous, rhythmic, local subsarcolemmal Ca(2+) releases (Ca(2+) clock), which occur during late diastolic depolarization (DD) and interact with the classic sarcolemmal voltage oscillator (membrane clock) by activating Na(+)-Ca(2+) exchanger current (I(NCX)). This and other interactions between clocks, however, are not captured by existing essentially membrane-delimited cardiac pacemaker cell numerical models. Using wide-scale parametric analysis of classic formulations of membrane clock and Ca(2+) cycling, we have constructed and initially explored a prototype rabbit SANC model featuring both clocks. Our coupled oscillator system exhibits greater robustness and flexibility than membrane clock operating alone. Rhythmic spontaneous Ca(2+) releases of sarcoplasmic reticulum (SR)-based Ca(2+) clock ignite rhythmic action potentials via late DD I(NCX) over much broader ranges of membrane clock parameters [e.g., L-type Ca(2+) current (I(CaL)) and/or hyperpolarization-activated ("funny") current (I(f)) conductances]. The system Ca(2+) clock includes SR and sarcolemmal Ca(2+) fluxes, which optimize cell Ca(2+) balance to increase amplitudes of both SR Ca(2+) release and late DD I(NCX) as SR Ca(2+) pumping rate increases, resulting in a broad pacemaker rate modulation (1.8-4.6 Hz). In contrast, the rate modulation range via membrane clock parameters is substantially smaller when Ca(2+) clock is unchanged or lacking. When Ca(2+) clock is disabled, the system parametric space for fail-safe SANC operation considerably shrinks: without rhythmic late DD I(NCX) ignition signals membrane clock substantially slows, becomes dysrhythmic, or halts. In conclusion, the Ca(2+) clock is a new critical dimension in SANC function. A synergism of the coupled function of Ca(2+) and membrane clocks confers fail-safe SANC operation at greatly varying rates.
The original paper reference is cited below:
Synergism of coupled subsarcolemmal Ca2+ clocks and sarcolemmal voltage clocks confers robust and flexible pacemaker function in a novel pacemaker cell model, Victor A. Maltsev and Edward G. Lakatta, 2009, American Journal of Physiology, 286, H594-H615. PubMed ID: 19136600